Pathway figure: Kaempferol induces apoptosis in ovarian cancer cells through activating p53 in the intrinsic pathway.
Paper: Kaempferol induces apoptosis in ovarian cancer cells through activating p53 in the intrinsic pathway. Haitao Luo, et al. Food Chem. ;128(2):513-519. PMC3102233, F11
Possible Homo sapiens genes, matched automatically to the figure's text: TP53, CASP8, CASP5, CASP10, CASP14, CASP4, CASP1, BAD, CASP9, CASP6, CASP2, CASP3, CASP12, BAX, CASP7, BCL2L1

Caption: Kaempferol treatment in ovarian cancer cells inhibits Akt phosphorylation, which in turn inhibits expression of Bcl-xL gene but up-regulates expression of p53, Bad, and Bax genes, leading to an imbalance between pro-apoptosis and anti-apoptotic factors and in favour of activated Caspase 3/7 and intrinsic apoptosis.
